# References for The Pore-forming and Na+ Channel-interacting Ladder-shaped Polyether (LPE) Family (TC 1.D.114)

Bianchi, C., R. Fato, A. Angelin, F. Trombetti, V. Ventrella, A.R. Borgatti, E. Fattorusso, P. Ciminiello, P. Bernardi, G. Lenaz, and G. Parenti Castelli. (2004). Yessotoxin, a shellfish biotoxin, is a potent inducer of the permeability transition in isolated mitochondria and intact cells. Biochim. Biophys. Acta. 1656: 139-147.
Konoki, K., D.G. Baden, T. Scheuer, and W.A. Catterall. (2019). Molecular Determinants of Brevetoxin Binding to Voltage-Gated Sodium Channels. Toxins (Basel) 11:.
Matile, S., N. Berova, and K. Nakanishi. (1996). Exciton coupled circular dichroic studies of self-assembled brevetoxin-porphyrin conjugates in lipid bilayers and polar solvents. Chem Biol 3: 379-392.
Mori, M., T. Oishi, S. Matsuoka, S. Ujihara, N. Matsumori, M. Murata, M. Satake, Y. Oshima, N. Matsushita, and S. Aimoto. (2005). Ladder-shaped polyether compound, desulfated yessotoxin, interacts with membrane-integral α-helix peptides. Bioorg Med Chem 13: 5099-5103.
Nicolaou, K.C., M.O. Frederick, and R.J. Aversa. (2008). The continuing saga of the marine polyether biotoxins. Angew Chem Int Ed Engl 47: 7182-7225.
Tubaro, A., V. Dell''ovo, S. Sosa, and C. Florio. (2010). Yessotoxins: a toxicological overview. Toxicon 56: 163-172.